Ortholog: 2-(1,2-epoxy-1,2-dihydrophenyl)acetyl-CoA isomerase
KEGG ortholog K15866
Symbol: paaG
EC: 5.3.3.18

Reactions catalysed:
2-(1,2-Epoxy-1,2-dihydrophenyl)acetyl-CoA <=> 2-Oxepin-2(3H)-ylideneacetyl-CoA (R09837)
3-Oxo-5,6-dehydrosuberyl-CoA + CoA <=> 5-Carboxy-2-pentenoyl-CoA + Acetyl-CoA (R09839)

Pathways:
Phenylalanine metabolism (map00360)
Metabolic pathways (map01100)
Microbial metabolism in diverse environments (map01120)

Modules:
Phenylacetate degradation, phenylaxetate => acetyl-CoA/succinyl-CoA (M00878)

Functional classification:
Enzymes > 5. Isomerases > 5.3  Intramolecular oxidoreductases > 5.3.3  Transposing C=C bonds > 5.3.3.18  2-(1,2-epoxy-1,2-dihydrophenyl)acetyl-CoA isomerase

Genes in model organisms:
Escherichia coli K-12 MG1655: paaG
Pseudomonas aeruginosa PAO1: PA1021, PA4980

Cross-references:
COG: COG1024

References:
Ferrandez A et al. Catabolism of phenylacetic acid in Escherichia coli. Characterization of a new aerobic hybrid pathway. J Biol Chem 273:25974-86 (1998) PMID:9748275
Teufel R et al. Bacterial phenylalanine and phenylacetate catabolic pathway revealed. Proc Natl Acad Sci U S A 107:14390-5 (2010) doi:10.1073/pnas.1005399107
Teufel R et al. Studies on the mechanism of ring hydrolysis in phenylacetate degradation: a metabolic branching point. J Biol Chem 286:11021-34 (2011) doi:10.1074/jbc.M110.196667
